Keap1 (MGI:MGI:1858732)
GO-CAM causal activity model. Organism: Mus musculus.

Annotated activities:
- Keap1 acts causally upstream of or within regulation of DNA-templated transcription [mutant phenotype: PMID 15087497]
- Keap1 acts causally upstream of or within in utero embryonic development [mutant phenotype: PMID 15087497]
- Keap1 acts causally upstream of or within regulation of epidermal cell differentiation [mutant phenotype: PMID 15087497]
- Keap1 acts causally upstream of or within cellular response to interleukin-4 [direct assay: PMID 9798653]
- Keap1 has protein binding; input Nfe2l2 [physical interaction: PMID 12151510]
Other statements:
- Keap1 (located in cytoplasm) [physical interaction: PMID 14517290]
- Keap1 (located in endoplasmic reticulum) [direct assay: PMID 14517290]